Zinc
Gallus gallus, Comparative Toxicogenomics Database, MeSH D015032

Zinc binds to protein:
- LYZ (PMID 17154358)

Interactions in context:
- [Silicon Dioxide co-treated with Zinc] results in increased expression of IL8L1 mRNA (PMID 31654707)
- [titanium dioxide co-treated with Zinc] results in increased expression of IL8L1 mRNA (PMID 31654707)
- [Silicon Dioxide co-treated with Zinc] results in increased expression of LITAF mRNA (PMID 31654707)
- [titanium dioxide co-treated with Zinc] results in increased expression of LITAF mRNA (PMID 31654707)
- [Silicon Dioxide co-treated with Zinc] results in increased expression of NFKB1 mRNA (PMID 31654707)
- [Silicon Dioxide co-treated with Zinc] results in increased expression of SLC11A2 mRNA (PMID 31654707)
- [titanium dioxide co-treated with Zinc] results in increased expression of SLC11A2 mRNA (PMID 31654707)
- [Silicon Dioxide co-treated with Zinc] results in increased expression of SLC22A18 mRNA (PMID 31654707)
- [titanium dioxide co-treated with Zinc] results in increased expression of SLC39A1 mRNA (PMID 31654707)
- [Silicon Dioxide co-treated with Zinc] results in increased expression of SLC40A1 mRNA (PMID 31654707)
- [titanium dioxide co-treated with Zinc] results in increased expression of SLC40A1 mRNA (PMID 31654707)
- [Silicon Dioxide co-treated with Zinc] results in increased expression of SLC5A1 mRNA (PMID 31654707)
- [titanium dioxide co-treated with Zinc] results in increased expression of SLC5A1 mRNA (PMID 31654707)

Effects on cell and tissue processes:
- [[[Cadmium Chloride co-treated with Cadmium] affects cadmium ion homeostasis] which results in increased abundance of Cadmium] which results in decreased abundance of Zinc, in Embryo, Nonmammalian, Egg Yolk (PMID 35753640)
- [[Cadmium Chloride results in increased abundance of Cadmium] which affects zinc ion homeostasis] which results in decreased abundance of Zinc, in Embryo, Nonmammalian, Egg Yolk (PMID 35753640)
